pseudomonalisin
KEGG ortholog K05998
EC: 3.4.21.100

Functional classification:
* KEGG Orthology (KO) > Brite Hierarchies > Protein families: metabolism > Peptidases and inhibitors
* Enzymes > 3. Hydrolases > 3.4  Acting on peptide bonds (peptidases) > 3.4.21  Serine endopeptidases > 3.4.21.100  sedolisin
* Peptidases and inhibitors > Serine peptidases > Family S53

References:
* Wlodawer A et al. Carboxyl proteinase from Pseudomonas defines a novel family of subtilisin-like enzymes. Nat Struct Biol 8:442-6 (2001) doi:10.1038/87610
